Source: MetaCyc pathway diagram

Processes:
1. UDP-N-acetyl-α-D-glucosamine => UDP-2-acetamido-2,6-dideoxy-α-D-xylo-hex-4-ulose + H2O
   catalysed by: UDP-N-acetylglucosamine 4,6-dehydratase; WbpM [plasma membrane]; PglF; PglD
2. NAD(P)H + UDP-2-acetamido-2,6-dideoxy-α-D-xylo-hex-4-ulose + H+ => NAD(P)+ + UDP-N-acetyl-α-D-fucosamine
   catalysed by: WbpK

This is the pathway UDP-N-acetyl-α-D-fucosamine biosynthesis

Identifier: PWY-7333
